Chorismate (cpd00216) in ModelSEED biochemistry

formula C10H8O6, charge -2, mass 224.0; SMILES C=C(O[C@@H]1C=C(C(=O)[O-])C=C[C@H]1O)C(=O)[O-]; InChIKey WTFXTQVDAKGDEY-HTQZYQBOSA-L

Synonyms: (3R,4R)-3-[(1-Carboxyethenyl)oxy]-4-hydroxycyclohexa-1,5-diene-1-carboxylate; (3R,4R)-3-[(1-carboxylatoethenyl)oxy]-4-hydroxycyclohexa-1,5-diene-1-carboxylate; Chorismic acid; chorismic acid

KEGG C00251; MetaCyc CHORISMATE; ChEBI 29748; BiGG chor

Formed in:
- 5-O--1-Carboxyvinyl-3-phosphoshikimate => Phosphate + Chorismate (rxn01255, EC 4.2.3.5)
- H+ [outside] + Chorismate [outside] <=> H+ [inside] + Chorismate [inside] (rxn05519)
- 5-enolpyruvyl-3-phosphoshikimate <=> Phosphate + Chorismate (rxn11038)
- ADP [inside] + Phosphate [inside] + Choline [inside] => ATP [inside] + Chorismate [outside] (rxn11221)
- Pyruvate + Anthranilate => NH3 + Chorismate (rxn11283)
- L-Glutamate + 2-Amino-2-deoxyisochorismate <=> L-Glutamine + H+ + Chorismate (rxn13982)
- Futalosine => Chorismate (rxn15753, EC 4.1.99.-)
- Chorismate [inside] <=> Chorismate [outside] (rxn32592)
- (nothing) => Chorismate (rxn45134, EC 5.4.4.2)
- L-Glutamate => L-Glutamine + Chorismate (rxn47399, EC 2.6.1.85)
- Futalosine => Phosphoenolpyruvate + Chorismate + Inosine (rxn50139)
- H2O => NH3 + H+ + Chorismate (rxn57903)
- NH3 + 2 L-Glutamate + H+ => H2O + 2 L-Glutamine + Chorismate (rxn58695)
Consumed in:
- NH3 + Chorismate => H2O + Pyruvate + H+ + Anthranilate (rxn00726, EC 4.1.3.27)
- L-Glutamine + Chorismate => Pyruvate + L-Glutamate + H+ + Anthranilate (rxn00727, EC 4.1.3.27)
- Chorismate => Pyruvate + 4-Hydroxybenzoate (rxn00966, EC 4.1.3.40)
- Chorismate => Prephenate (rxn01256, EC 5.4.99.5)
- L-Glutamine + Chorismate <=> L-Glutamate + ADC (rxn01257, EC 2.6.1.85)
- Chorismate <=> Isochorismate (rxn01258, EC 5.4.4.2, 5.4.99.6)
- NH3 + Chorismate <=> H2O + ADC (rxn03840)
- Chorismate => Pyruvate + SALC (rxn04455)
- L-Glutamine + Chorismate => Pyruvate + L-Glutamate + H+ + ABEE (rxn11258)
- L-Glutamine + Chorismate <=> L-Glutamate + 2-amino-2-deoxyisochorismic acid (rxn13801, EC 2.6.1.86)
- Chorismate + Inosine + UNKNOWN <=> Futalosine (rxn20983)
- Adenosine + Chorismate + UNKNOWN <=> 6-amino-6-deoxyfutalosine (rxn22790)
- Chorismate + Glutamine <=> L-Glutamate + ADC (rxn33973, EC 6.3.5.8)
- PRPP + Chorismate + Glutamine => PPi + Pyruvate + L-Glutamate + H+ + N-5-phosphoribosyl-anthranilate (rxn33991, EC 2.4.2.18, 4.1.3.27)
- H2O + Chorismate => Pyruvate + (4R,5R)-4,5-Dihydroxycyclohexa-1(6),2-diene-1-carboxylate (rxn40341, EC 3.3.2.13)
- Chorismate => Pyruvate + 3-Hydroxybenzoate (rxn40351, EC 4.1.3.45)
- Chorismate => H2O + 3-[(1-Carboxyvinyl)oxy]benzoate (rxn40410, EC 4.2.1.151)
- NH3 + Chorismate <=> H2O + 2-amino-2-deoxyisochorismic acid (rxn53944)
- H2O + 2 L-Glutamine + Chorismate <=> NH3 + 2 L-Glutamate + ADC (rxn56730)